Relations of Homo sapiens RPL35A in Comparative Toxicogenomics Database, through Pathway Commons
Pathway Commons computed the links between genes from records about chemicals. Many just mean that two genes share a chemical or a treatment in the cited papers.

RPL35A has its expression controlled by FGF2 [PMID 37664457].
RPL35A has its state changed by AQP7 [PMID 11972053, 32406909]; AQP9 [PMID 11972053, 19341753, 32406909]; AS3MT [PMID 28537708, 32406909]; CTSL [PMID 23968587, 32406909]; GSTO1 [PMID 16930657, 32406909]; PNP [PMID 12928150, 19248796, 32406909]; SLCO1B1 [PMID 16479312, 32406909].
RPL35A is affected by 17beta-estradiol [PMID 23019147]; 3,3',4,4'-tetrachlorobiphenyl [PMID 20638727]; 4,4'-sulfonyldiphenol [PMID 34186270]; Bisphenol B [PMID 34186270]; CGP 52608 [PMID 28238834]; N(alpha)-methyl-L-tryptophan [PMID 31054353]; all-trans-retinoic acid [PMID 33167477]; aristolochic acid A [PMID 33212167]; arsenite(3-) [PMID 32406909]; benzo[a]pyrene diol epoxide I [PMID 19150397]; bisphenol A [PMID 30903817, 34186270, 37567409]; bisphenol F [PMID 34186270]; chloropicrin [PMID 26352163]; cobalt dichloride [PMID 17553155]; disodium selenite [PMID 18175754]; doxorubicin [PMID 29385562]; formaldehyde [PMID 23649840]; ivermectin [PMID 32959892]; lead(0) [PMID 19921347, 28903495]; methotrexate [PMID 24449571]; methylmercury chloride [PMID 28001369]; ribonucleotide; sodium arsenite [PMID 28595984, 30528433]; sunitinib [PMID 31533062]; temozolomide [PMID 31758290].
RPL35A is affected by ursodeoxycholic acid [PMID 18422935].
RPL35A is in a complex with G3BP1; RORA.